1,4-beta-D-oligo-D-glucan:orthophosphate alpha-D-glucosyltransferase
KEGG reaction R02888

Equation:
Cellulose + Orthophosphate <=> Cellulose + D-Glucose 1-phosphate

Compounds:
Orthophosphate (C00009, H3PO4)
D-Glucose 1-phosphate (C00103, C6H13O9P)
Cellulose (C00760, (C6H10O5)n)

Enzymes:
cellodextrin phosphorylase (EC 2.4.1.49)

Comment:
Same as: R06022

Cross-references:
RHEA: 23027
